Pathway: L-rhamnose metabolism
Organism: Escherichia coli (strain UTI89 / UPEC)

Class: Carbohydrate metabolism

Member: L-rhamnose mutarotase, gene rhaM (UTI89_C4484), UniProt Q1R418, EC 5.1.3.32
  alpha-L-rhamnose = beta-L-rhamnose [RHEA:25584]
  Location: Cytoplasm
  Function: Involved in the anomeric conversion of L-rhamnose.
  Evidence for the pathway: by sequence model
